Cadmium Chloride
Oryctolagus cuniculus, Comparative Toxicogenomics Database, MeSH D019256

Cadmium Chloride results in decreased expression of mRNA:
- GAPDH (PMID 15967517)

Interactions in context:
- [Cadmium Chloride results in increased abundance of Cadmium] which results in increased expression of ATG12 mRNA (PMID 34252479)
- [Sodium Selenite results in increased abundance of Selenium] inhibits the reaction [[Cadmium Chloride results in increased abundance of Cadmium] which results in increased expression of ATG12 mRNA] (PMID 34252479)
- [Cadmium Chloride results in increased abundance of Cadmium] which results in increased expression of ATG3 mRNA (PMID 34252479)
- [Sodium Selenite results in increased abundance of Selenium] inhibits the reaction [[Cadmium Chloride results in increased abundance of Cadmium] which results in increased expression of ATG3 mRNA] (PMID 34252479)
- [Cadmium Chloride results in increased abundance of Cadmium] which results in increased expression of ATG5 mRNA (PMID 34252479)
- [Sodium Selenite results in increased abundance of Selenium] inhibits the reaction [[Cadmium Chloride results in increased abundance of Cadmium] which results in increased expression of ATG5 mRNA] (PMID 34252479)
- [Cadmium Chloride results in increased abundance of Cadmium] which results in increased expression of ATG7 mRNA (PMID 34252479)
- [Sodium Selenite results in increased abundance of Selenium] inhibits the reaction [[Cadmium Chloride results in increased abundance of Cadmium] which results in increased expression of ATG7 mRNA] (PMID 34252479)
- [Cadmium Chloride results in increased abundance of Cadmium] which results in increased expression of BECN1 mRNA (PMID 34252479)
- [Cadmium Chloride results in increased abundance of Cadmium] which results in increased expression of BECN1 protein (PMID 34252479)
- [Sodium Selenite results in increased abundance of Selenium] inhibits the reaction [[Cadmium Chloride results in increased abundance of Cadmium] which results in increased expression of BECN1 mRNA] (PMID 34252479)
- [Sodium Selenite results in increased abundance of Selenium] inhibits the reaction [[Cadmium Chloride results in increased abundance of Cadmium] which results in increased expression of BECN1 protein] (PMID 34252479)
- [Cadmium Chloride results in increased abundance of Cadmium] which results in decreased activity of CAT protein (PMID 34252479)
- Cadmium Chloride inhibits the reaction [Oxygen deficiency affects the localization of HIF1A protein] (PMID 15967517)
- [Cadmium Chloride results in increased abundance of Cadmium] which results in increased expression of HMOX1 mRNA (PMID 34252479)
- [Cadmium Chloride results in increased abundance of Cadmium] which results in increased expression of HMOX1 protein (PMID 34252479)
- [Sodium Selenite results in increased abundance of Selenium] inhibits the reaction [[Cadmium Chloride results in increased abundance of Cadmium] which results in increased expression of HMOX1 mRNA] (PMID 34252479)
- [Cadmium Chloride results in increased abundance of Cadmium] which results in decreased expression of KEAP1 mRNA (PMID 34252479)
- [Sodium Selenite results in increased abundance of Selenium] inhibits the reaction [[Cadmium Chloride results in increased abundance of Cadmium] which results in decreased expression of KEAP1 mRNA] (PMID 34252479)
- [Cadmium Chloride results in increased abundance of Cadmium] which results in increased expression of MAP1LC3B mRNA (PMID 34252479)
- [Sodium Selenite results in increased abundance of Selenium] inhibits the reaction [[Cadmium Chloride results in increased abundance of Cadmium] which results in increased expression of MAP1LC3B mRNA] (PMID 34252479)
- [Cadmium Chloride results in increased abundance of Cadmium] which results in increased expression of MAPK1 mRNA (PMID 34252479)
- [Sodium Selenite results in increased abundance of Selenium] inhibits the reaction [[Cadmium Chloride results in increased abundance of Cadmium] which results in increased expression of MAPK1 mRNA] (PMID 34252479)
- [Cadmium Chloride results in increased abundance of Cadmium] which results in increased expression of NFE2L2 mRNA (PMID 34252479)
- [Cadmium Chloride results in increased abundance of Cadmium] which results in increased expression of NFE2L2 protein (PMID 34252479)
- [Sodium Selenite results in increased abundance of Selenium] inhibits the reaction [[Cadmium Chloride results in increased abundance of Cadmium] which results in increased expression of NFE2L2 mRNA] (PMID 34252479)
- [Sodium Selenite results in increased abundance of Selenium] inhibits the reaction [[Cadmium Chloride results in increased abundance of Cadmium] which results in increased expression of NFE2L2 protein] (PMID 34252479)
- [Cadmium Chloride results in increased abundance of Cadmium] which results in increased expression of NQO1 mRNA (PMID 34252479)
- [Sodium Selenite results in increased abundance of Selenium] inhibits the reaction [[Cadmium Chloride results in increased abundance of Cadmium] which results in increased expression of NQO1 mRNA] (PMID 34252479)
- [Cadmium Chloride results in increased abundance of Cadmium] which results in decreased expression of PRKAA1 mRNA (PMID 34252479)
- [Sodium Selenite results in increased abundance of Selenium] inhibits the reaction [[Cadmium Chloride results in increased abundance of Cadmium] which results in decreased expression of PRKAA1 mRNA] (PMID 34252479)
- [Cadmium Chloride results in increased abundance of Cadmium] which results in increased expression of PRKAA2 mRNA (PMID 34252479)
- [Sodium Selenite results in increased abundance of Selenium] inhibits the reaction [[Cadmium Chloride results in increased abundance of Cadmium] which results in increased expression of PRKAA2 mRNA] (PMID 34252479)
- [Cadmium Chloride results in increased abundance of Cadmium] which results in increased expression of PRKAB1 mRNA (PMID 34252479)
- [Sodium Selenite results in increased abundance of Selenium] inhibits the reaction [[Cadmium Chloride results in increased abundance of Cadmium] which results in increased expression of PRKAB1 mRNA] (PMID 34252479)
- [Cadmium Chloride results in increased abundance of Cadmium] which results in decreased expression of PRKAB2 mRNA (PMID 34252479)
- [Sodium Selenite results in increased abundance of Selenium] inhibits the reaction [[Cadmium Chloride results in increased abundance of Cadmium] which results in decreased expression of PRKAB2 mRNA] (PMID 34252479)
- [Cadmium Chloride results in increased abundance of Cadmium] which results in increased expression of PRKAG2 mRNA (PMID 34252479)
- [Cadmium Chloride results in increased abundance of Cadmium] which results in increased expression of PRKAG3 mRNA (PMID 34252479)
- [Sodium Selenite results in increased abundance of Selenium] inhibits the reaction [[Cadmium Chloride results in increased abundance of Cadmium] which results in increased expression of PRKAG3 mRNA] (PMID 34252479)
- [Cadmium Chloride results in increased abundance of Cadmium] which results in decreased activity of SOD1 protein (PMID 34252479)
- [Cadmium Chloride results in increased abundance of Cadmium] which results in increased expression of SQSTM1 mRNA (PMID 34252479)
- [Sodium Selenite results in increased abundance of Selenium] inhibits the reaction [[Cadmium Chloride results in increased abundance of Cadmium] which results in increased expression of SQSTM1 mRNA] (PMID 34252479)

Effects on cell and tissue processes:
- [Cadmium Chloride results in increased abundance of Cadmium] which results in decreased glutathione transferase activity, in Brain (PMID 34252479)
- [Cadmium Chloride results in increased abundance of Cadmium] which affects hydrogen peroxide metabolic process, in Brain (PMID 34252479)
- [[Cadmium Chloride results in increased abundance of Cadmium] which affects hydrogen peroxide metabolic process] which results in increased abundance of Hydrogen Peroxide, in Brain (PMID 34252479)
- [Cadmium Chloride results in increased abundance of Cadmium] which affects lipid catabolic process, in Brain (PMID 34252479)
- [[Cadmium Chloride results in increased abundance of Cadmium] which affects lipid catabolic process] which results in increased abundance of Malondialdehyde, in Brain (PMID 34252479)
- [Cadmium Chloride results in increased abundance of Cadmium] which results in increased mitochondrion organization, in Cerebrum, Mitochondria (PMID 34252479)
- [Sodium Selenite results in increased abundance of Selenium] inhibits the reaction [[Cadmium Chloride results in increased abundance of Cadmium] which results in increased mitochondrion organization], in Cerebrum, Mitochondria (PMID 34252479)
- [Cadmium Chloride results in increased abundance of Cadmium] which results in increased necrotic cell death, in Brain, Neurons (PMID 34252479)
- [Sodium Selenite results in increased abundance of Selenium] inhibits the reaction [[Cadmium Chloride results in increased abundance of Cadmium] which results in increased necrotic cell death], in Brain, Neurons (PMID 34252479)
- [Cadmium Chloride results in increased abundance of Cadmium] which results in decreased superoxide dismutase activity, in Brain (PMID 34252479)
- [Cadmium Chloride results in increased abundance of Cadmium] which results in increased vacuole organization, in Brain, Neurons (PMID 34252479)
- [Sodium Selenite results in increased abundance of Selenium] inhibits the reaction [[Cadmium Chloride results in increased abundance of Cadmium] which results in increased vacuole organization], in Brain, Neurons (PMID 34252479)
